Relations of Homo sapiens DEPDC5 in PhosphoSitePlus, through Pathway Commons

DEPDC5 has its phosphorylation controlled by AKT1 [PMID 21712546, 23312004, 25850435, 27251275, 31548394, 32645325]; PIM1 [PMID 21712546, 23312004, 25850435, 27251275, 31548394, 32645325].